Nr2c2 (MGI:MGI:1352466)
Organism: Mus musculus
Type: Gene Ontology causal activity model

Annotated activities:
- Nr2c2 acts causally upstream of or within lipopolysaccharide-mediated signaling pathway [mutant phenotype: PMID 9851930]
- Nr2c2 acts causally upstream of or within meiotic cell cycle (occurs in spermatocyte) [mutant phenotype: PMID 15199144]
- Nr2c2 acts causally upstream of or within spermatogenesis [mutant phenotype: PMID 15199144]